Lysine metabolism in Homo sapiens
Subsystem of Recon3D flux-consistent model, a genome-scale metabolic model of Homo sapiens, version 3.01. It holds 31 reactions and 43 genes.

1. Transport of L-Lysine Oxidase, Peroxisomal (LYSOXp), EC 1.4.3.14
   Oxygen + H2O + L-Lysine => Hydrogen Peroxide + Ammonium + 6-Amino-2-Oxohexanoic Acid  (peroxisome)
   Evidence: PMID 10485319, 10772957, 6811962

2. Ppd2Cspp (PPD2CSPp), EC 2.7.1.33
   6-Amino-2-Oxohexanoic Acid => 1-Piperideine-2-Carboxylate + H2O  (peroxisome)
   Evidence: PMID 10485319, 10772957
   Note: spontaneous cyclization reaction  MM

3. Delta1-Piperideine-2-Carboxylate Reductase, Perixosomal (1PPDCRp), EC 1.5.1.1, 1.5.1.21
   H+ + 1-Piperideine-2-Carboxylate + NADH => L-Pipecolic Acid + NAD+  (peroxisome)
   Evidence: PMID 10485319, 10772957

4. L-Pipecolate Oxidase, Peroxisomal (LPCOXp), EC 1.5.3.7
   L-Pipecolic Acid + Oxygen => H+ + Hydrogen Peroxide + 1-Piperideine-6-Carboxylate  (peroxisome)
   Genes: PIPOX
   Evidence: PMID 10772957

5. Saccharopine Dehydrogenase (NADP, L-Lysine Forming), Mitochondrial (SACCD3m), EC 1.5.1.8
   H+ + NADPH + 2-Oxoglutarate + L-Lysine => H2O + NADP+ + L-Saccharopinate  (mitochondrion)
   Genes: AASS
   Evidence: PMID 10775527

6. Saccharopine Dehydrogenase (NAD, L-Glutamate Forming), Mitochondrial (SACCD4m), EC 1.5.1.10
   H2O + NADP+ + L-Saccharopinate => H+ + NADPH + L-Glutamate + L-Allysine  (mitochondrion)
   Genes: AASS
   Evidence: PMID 10775527

7. L-Aminoadipate-Semialdehyde Dehydrogenase (NADH), Mitochondrial (AASAD3m), EC 1.2.1.31
   H2O + NAD+ + L-Allysine => 2 H+ + L-2-Aminoadipate + NADH  (mitochondrion)
   Evidence: PMID 15865210
   Note: MM. Found under reaction synonym name: 2-aminoadipic 6-semialdehyde dehydrogenase; Evidence was from mouse with identification of good human ortholog for U26 in the mouse that catalyzes this reaction.  There was NOT evidence here specific to mitochondria, though.  (Nathan Price)

8. L-2-Aminoadipate:2-Oxoglutarate Aminotransferase Lysine Biosynthesis Lysine Degradation (r0450), EC 2.6.1.39
   L-2-Aminoadipate + 2-Oxoglutarate <=> 2-Oxoadipate + L-Glutamate  (mitochondrion)
   Genes: AADAT
   Evidence: PMID 8087205

9. 2-Oxoadipate:Lipoamde 2-Oxidoreductase (Decarboxylating And Acceptor-Succinylating), Mitochondrial (2OXOADOXm), EC 2.3.1.61
   NAD+ + 2-Oxoadipate + CoA => NADH + CO2 + Glutaryl Coenzyme A  (mitochondrion)
   Genes: (OGDH and DLD and PDHX and DLST) or (OGDH and DLD and PDHX and DLST)

10. Acyl Coenzyme A Dehydrogenase for Glutaryl Coenzyme A, Forming Trans-Delta-2-Glutaryl Coenzyme A (TD2GLTRCOAm)
   Glutaryl Coenzyme A + FAD => FADH2 + Trans-Delta-2-Glutaryl Coenzyme A  (mitochondrion)
   Evidence: PMID 16573641, 18348873, 16111821
   Note: Authors suggested that the abnormal organic aciduria occurred as a result of primary glutaryl-CoA dehydrogenase deficiency, conversion of some glutaryl-CoA to glutaconyl-CoA by, for example, fatty acyl-CoA dehydrogenase (and hence inhibition of the latter towards their more normal substrates), hydration of glutaconyl-CoA to 3-OH-glutaryl-CoA by enoyl-CoA hydratase, and hence, deacylcation of the accumulated CoA esters.

11. Acyl Coenzyme A Dehydrogenase for Glutaryl Coenzyme A, Forming 3-Hydroxy-Glutaryl Coenzyme A (3HGLUTCOAm)
   H2O + Trans-Delta-2-Glutaryl Coenzyme A => 3-Hydroxy-Glutaryl Coenzyme A  (mitochondrion)
   Evidence: PMID 16573641, 18348873, 16111821
   Note: Authors suggested that the abnormal organic aciduria occurred as a result of primary glutaryl-CoA dehydrogenase deficiency, conversion of some glutaryl-CoA to glutaconyl-CoA by, for example, fatty acyl-CoA dehydrogenase (and hence inhibition of the latter towards their more normal substrates), hydration of glutaconyl-CoA to 3-OH-glutaryl-CoA by enoyl-CoA hydratase, and hence, deacylcation of the accumulated CoA esters.

12. Formation of 3-Hydroxy-Glutarate (3OHGLUTACm)
   H2O + 3-Hydroxy-Glutaryl Coenzyme A => H+ + CoA + 3-Hydroxy-Glutarate  (mitochondrion)
   Evidence: PMID 16573641, 18348873, 16111821
   Note: Authors suggested that the abnormal organic aciduria occurred as a result of primary glutaryl-CoA dehydrogenase deficiency, conversion of some glutaryl-CoA to glutaconyl-CoA by, for example, fatty acyl-CoA dehydrogenase (and hence inhibition of the latter towards their more normal substrates), hydration of glutaconyl-CoA to 3-OH-glutaryl-CoA by enoyl-CoA hydratase, and hence, deacylcation of the accumulated CoA esters.

13. Formation of Glutaconyl Coenzyme A (GLUTACOAm)
   Glutaryl Coenzyme A + FAD => FADH2 + Glutaconyl Coenzyme A  (mitochondrion)
   Evidence: PMID 16573641, 18348873, 16111821, 15922108
   Note: Authors suggested that the abnormal organic aciduria occurred as a result of primary glutaryl-CoA dehydrogenase deficiency, conversion of some glutaryl-CoA to glutaconyl-CoA by, for example, fatty acyl-CoA dehydrogenase (and hence inhibition of the latter towards their more normal substrates), hydration of glutaconyl-CoA to 3-OH-glutaryl-CoA by enoyl-CoA hydratase, and hence, deacylcation of the accumulated CoA esters.

14. Formation of Glutaconic Acid (GLUTCONm)
   H2O + Glutaconyl Coenzyme A => H+ + CoA + Glutaconate  (mitochondrion)
   Evidence: PMID 16573641, 18348873, 16111821, 15922108
   Note: Authors suggested that the abnormal organic aciduria occurred as a result of primary glutaryl-CoA dehydrogenase deficiency, conversion of some glutaryl-CoA to glutaconyl-CoA by, for example, fatty acyl-CoA dehydrogenase (and hence inhibition of the latter towards their more normal substrates), hydration of glutaconyl-CoA to 3-OH-glutaryl-CoA by enoyl-CoA hydratase, and hence, deacylcation of the accumulated CoA esters.

15. N6- (L-1, 3-Dicarboxypropyl)-L-Lysine:NAD+ Oxidoreductase (r0525), EC 1.5.1.9
   H2O + NAD+ + L-Saccharopinate <=> H+ + NADH + L-Glutamate + L-Allysine  (mitochondrion)
   Genes: AASS
   Evidence: PMID 235294, 4774398

16. Dopamine Beta-Monooxygenase (RE1254C), EC 1.14.17.1
   H2O + H+ + 1-Piperideine-6-Carboxylate <=> L-Allysine  (cytosol)
   Evidence: PMID 3443096, 7759508, 9763470

17. L-2-Aminoadipate-6-Semialdehyde:NAD+ 6-Oxidoreductase Lysine Degradation (r0594), EC 1.2.1.31
   H2O + NAD+ + L-Allysine => 2 H+ + L-2-Aminoadipate + NADH  (cytosol)
   Genes: ALDH7A1
   Evidence: PMID 2160277

18. L-2-Aminoadipate Shuttle (Cytosol/Mitochondria) (2AMADPTm)
   L-2-Aminoadipate [cytosol] + 2-Oxoglutarate [mitochondrion] => L-2-Aminoadipate [mitochondrion] + 2-Oxoglutarate [cytosol]
   Genes: SLC25A21
   Evidence: PMID 11083877
   Note: SAB PMID 11083877

19. 2-Aminoadipate Transaminase, Irreversible (AATAi), EC 2.6.1.39
   L-2-Aminoadipate + 2-Oxoglutarate <=> 2-Oxoadipate + L-Glutamate  (cytosol)
   Genes: AADAT or AADAT
   Evidence: PMID 12126930

20. Hydroxylation of 2-Oxoadipate (ADPOHc), EC 1.1.1.172
   H+ + NADH + 2-Oxoadipate <=> NAD+ + 2-Hydroxyadipic Acid  (cytosol)
   Evidence: PMID 21962087
   Note: smiley solution for gap filling

21. 4-Trimethylammoniobutanoate, 2-Oxoglutarate:Oxygen Oxidoreductase (3-Hydroxylating) (BBHOX), EC 1.14.11.1
   Oxygen + 2-Oxoglutarate + 4-(Trimethylammonio)Butanoate => CO2 + L-Carnitine + Succinate  (cytosol)
   Genes: BBOX1
   Evidence: PMID 9753662

22. Trimethyllysine Dioxygenase (TMLYSOX), EC 1.14.11.8
   Oxygen + 2-Oxoglutarate + N6,N6,N6-Trimethyl-L-Lysine => CO2 + Succinate + 3-Hydroxy-N6,N6,N6-Trimethyl-L-Lysine  (cytosol)
   Genes: TMLHE
   Evidence: PMID 11431483, 11802770, 627563

23. Glycine Hydroxymethyltransferase (GHMT3), EC 2.1.2.1
   H+ + 3-Hydroxy-N6,N6,N6-Trimethyl-L-Lysine => Glycine + 4-Trimethylammoniobutanal  (cytosol)
   Genes: SHMT1 or SHMT1
   Evidence: PMID 627563
   Note: MM-accoding to Hulse et. al (1978)

24. 4-Trimethylaminobutyraldehyde Dehydrogenase (TMABADH), EC 1.2.1.47
   H2O + NAD+ + 4-Trimethylammoniobutanal => 2 H+ + NADH + 4-(Trimethylammonio)Butanoate  (cytosol)
   Genes: ALDH9A1
   Evidence: PMID 10702312, 8645224, 8786138

25. Hydrolysis of Acetyl-Lysine (ACLYSHYc), EC 3.5.1.17
   H2O + Acetyl-L-Lysine <=> Acetate + L-Lysine  (cytosol)
   Evidence: PMID 21962087
   Note: smiley solution for gap filling

26. Formation of Homocitrulline (HMCRNc), EC 2.1.3.8
   L-Lysine + Carbamoyl Phosphate <=> H+ + Orthophosphate + Homocitrulline  (cytosol)
   Evidence: PMID 21962087
   Note: smiley solution for gap filling. One proton added to product side for mass and charge balancing.

27. Acetylation of Lysine (LYSACm)
   Acetyl Coenzyme A + L-Lysine => H+ + CoA + Acetyl-L-Lysine  (mitochondrion)
   Evidence: PMID 21962087
   Note: smiley solution for gap filling. One proton added to product side for mass and charge balancing.

28. HMR 6975 (HMR_6975), EC 2.1.1.43
   S-Adenosyl-L-Methionine + Peptidyl-L-Lysine => S-Adenosyl-L-Homocysteine + Protein N6-Methyl-L-Lysine  (cytosol)
   Genes: KMT2E or KMT2C or SETD1A or SUV39H1 or DOT1L or KMT2B or NSD2 or KMT5B or ASH1L or KMT2A or KMT5C or SETDB2 or SETD1B or SETDB1 or SETD7 or NSD3 or SUV39H2 or NSD1 or KMT2D or SETMAR or EHMT1 or SETD2 or KMT5A or SMYD3 or EHMT2

29. S-Adenosyl-L-Methionine:Cytochrome-C-L-Lysine N6-Methyltransferase (HMR_6976), EC 2.1.1.43
   S-Adenosyl-L-Methionine + Protein N6-Methyl-L-Lysine => S-Adenosyl-L-Homocysteine + Protein N6,N6-Dimethyl-L-Lysine  (cytosol)
   Genes: KMT2E or KMT2C or SETD1A or SUV39H1 or DOT1L or KMT2B or NSD2 or KMT5B or ASH1L or KMT2A or KMT5C or SETDB2 or SETD1B or SETDB1 or SETD7 or NSD3 or SUV39H2 or NSD1 or KMT2D or SETMAR or EHMT1 or SETD2 or KMT5A or SMYD3 or EHMT2

30. S-Adenosyl-L-Methionine:Cytochrome-C-L-Lysine N6-Methyltransferase (HMR_6977), EC 2.1.1.43
   S-Adenosyl-L-Methionine + Protein N6,N6-Dimethyl-L-Lysine => S-Adenosyl-L-Homocysteine + Protein N6,N6,N6-Trimethyl-L-Lysine  (cytosol)
   Genes: KMT2E or KMT2C or SETD1A or SUV39H1 or DOT1L or KMT2B or NSD2 or KMT5B or ASH1L or KMT2A or KMT5C or SETDB2 or SETD1B or SETDB1 or SETD7 or NSD3 or SUV39H2 or NSD1 or KMT2D or SETMAR or EHMT1 or SETD2 or KMT5A or SMYD3 or EHMT2

31. Signal Peptidase I (HMR_6978), EC 3.4.21.89, 3.4.-.-
   H2O + Protein N6,N6,N6-Trimethyl-L-Lysine => H+ + N6,N6,N6-Trimethyl-L-Lysine  (cytosol)
   Genes: SPCS1 or SPCS2 or SPCS3 or SEC11A or SEC11C